Target: CS1 (CD319)
Class: protein
Family: CD molecules
Genes: human SLAMF7; mouse Slamf7; rat Slamf7

Ligands:
- Approved drug: elotuzumab (antibody, binding, selective; pKd 8.1; human)